MNXR178005: sulfite oxidase

Reaction: 2 H(+) + 2 Cytochromes-C-Reduced + sulfate = 2 an oxidized c-type cytochrome + sulfite + H2O
Mass and charge balanced.
Compounds:
- H(+) (MNXM1; mnx:PROTON), H, charge 1, SMILES [H+]
- Cytochromes-C-Reduced (MNXM537; seedM:cpd26785), C34H32FeN4O4S2*2, charge -2, SMILES [*]SC(C)C1=C(C)C2=CC3=C(C(C)S[*])C(C)=C4C=C5C(C)=C(CCC(=O)[O-])C6=[N+]5[Fe-2]5(N2C1=CC1=C(C)C(CCC(=O)[O-])=C([CH+]6)N15)N43
- sulfate (MNXM58; chebi:16189), O4S, charge -2, SMILES O=S(=O)([O-])[O-]
- an oxidized c-type cytochrome (MNXM230; metacycM:Cytochromes-C-Oxidized), C34H32FeN4O4S2*2, charge -1, SMILES [*]SC(C)C1=C(C)C2=CC3=C(C(C)S[*])C(C)=C4C=C5C(C)=C(CCC(=O)[O-])C6=[N+]5[Fe-]5(N7C(=CC1=[N+]25)C(C)=C(CCC(=O)[O-])C7=C6)N43
- sulfite (MNXM726339; chebi:17359), O3S, charge -2, SMILES O=S([O-])[O-]
- H2O (WATER; mnx:WATER), H2O, charge 0, SMILES [H]O[H]
EC numbers: 1.8.2.1 (sulfite dehydrogenase (cytochrome))

The same reaction in each source database:
- ModelSEED rxn27263 (sulfite oxidase; SULFITE-DEHYDROGENASE-RXN.c; sulfite cytochrome c reductase; sulfite dehydrogenase; sulfite-cytochrome c oxidoreductase; sulfite:ferricytochrome-c oxidoreductase): H2O + Sulfite + 2 Cytochromes-C-Oxidized = Sulfate + 3 H+ + 2 Cytochromes-C-Reduced
- ModelSEED rxn27264 (sulfite oxidase; SULFITE-DEHYDROGENASE-RXN.e; sulfite cytochrome c reductase; sulfite dehydrogenase; sulfite-cytochrome c oxidoreductase; sulfite:ferricytochrome-c oxidoreductase): H2O + Sulfite + 2 Cytochromes-C-Oxidized = Sulfate + 3 H+ + 2 Cytochromes-C-Reduced
